Regulon: tnrA regulon
Organism: Bacillus subtilis 168
Source: SubtiWiki
transcription activator/ repressor (MerR family)
Regulator gene: nitrogen sensing transcriptional regulator
Function: regulation of nitrogen assimilation
Locus: BSU_13310
References: PMID 12823818, 25755103

Activated targets (50):
Operon pucJ-pucK-pucL-pucM
  - pucJ (BSU_32430), uric acid permease
  - pucK (BSU_32440), uric acid permease
  - pucL (BSU_32450), uricase
  - pucM (BSU_32460), uricase
- nasA (BSU_03330), nitrate transporter
Operon ykzB-ykoL
  - ykzB (BSU_13320), unknown
  - ykoL (BSU_13330), unknown
- ansZ (BSU_02690), L-asparaginase
Operon glnQ-glnH-glnM-glnP
  - glnQ (BSU_27430), glutamine ABC transporter (ATP-binding protein)
  - glnH (BSU_27440), glutamine ABC transporter (binding protein)
  - glnM (BSU_27450), glutamine ABC transporter (membrane protein)
  - glnP (BSU_27460), glutamine ABC transporter (membrane protein)
- gabP (BSU_06310), gamma-aminobutyrate permease
Operon pucR-pucJ-pucK-pucL-pucM
  - pucR (BSU_32420), transcriptional regulator of puc genes (PucR family)
- yrbD (BSU_27810), sodium/proton-dependent alanine transporter
Operon ureA-ureB-ureC
  - ureA (BSU_36660), urease (gamma subunit)
  - ureB (BSU_36650), urease (beta subunit)
  - ureC (BSU_36640), urease (alpha subunit)
Operon nrgA-nrgB
  - nrgA (BSU_36510), ammonium transporter
  - nrgB (BSU_36520), nitrogen-regulated PII protein
Operon yfiS-yfiR
  - yfiS (BSU_08380), unknown
  - yfiR (BSU_08370), transcriptional regulator (TetR family)
- dtpT (BSU_03670), peptide transporter
Operon pxpA-ycsG-ycsI-pxpB-pxpC-kipR-lipC
  - pxpA (BSU_04050), subunit of 5-oxoprolinase
  - ycsG (BSU_04060), unknown
  - ycsI (BSU_04070), unknown
  - pxpB (BSU_04080), subunit of 5-oxoprolinase, inhibitor of KinA
  - pxpC (BSU_04090), subunit of 5-oxoprolinase, antagonist of KipI
  - kipR (BSU_04100), transcriptional regulator
  - lipC (BSU_04110), spore coat phospholipase B
Operon nasB-nasC-nasD-nasE-nasF
  - nasB (BSU_03320), nitrate reductase (electron transfer subunit)
  - nasC (BSU_03310), nitrate reductase (catalytic subunit)
  - nasD (BSU_03300), assimilatory nitrite reductase (subunit)
  - nasE (BSU_03290), assimilatory nitrite reductase (subunit)
  - nasF (BSU_03280), uroporphyrinogen methyltransferase
- tnrA (BSU_13310), transcription activator/ repressor (MerR family)
- ysnD (BSU_28320), spore coat protein
- yxkC (BSU_38850), unknown
Operon appD-appF-appA/1-appA/2-appB-appC
  - appD (BSU_11360), oligopeptide ABC transporter (ATP-binding protein))
  - appF (BSU_11370), oligopeptide ABC transporter (ATP-binding protein)
  - appA/1 (BSU_11381), oligopeptide ABC transporter
  - appA/2 (BSU_11382), oligopeptide ABC transporter
  - appB (BSU_11390), oligopeptide ABC transporter (permease)
  - appC (BSU_11400), oligopeptide ABC transporter (permease)
Operon oppA-oppB-oppC-oppD-oppF
  - oppA (BSU_11430), oligopeptide ABC transporter (binding protein)
  - oppB (BSU_11440), oligopeptide ABC transporter (permease)
  - oppC (BSU_11450), oligopeptide ABC transporter (permease)
  - oppD (BSU_11460), oligopeptide ABC transporter (ATP-binding protein)
  - oppF (BSU_11470), oligopeptide ABC transporter (ATP-binding protein)
- ywrD (BSU_36100), unknown

Repressed targets (34):
- yvgT (BSU_33460), unknown
- pel (BSU_07560), pectate lyase C
Operon glnR-glnA
  - glnR (BSU_17450), transcription repressor (MerR family)
  - glnA (BSU_17460), glutamine synthetase, trigger enzyme
Operon degS-degU
  - degS (BSU_35500), two-component sensor kinase
  - degU (BSU_35490), two-component response regulator
Operon ywdI-ywdJ-ywdK
  - ywdI (BSU_37950), unknown
  - ywdJ (BSU_37940), unknown
  - ywdK (BSU_37930), unknown
Operon ftsW-pycA
  - ftsW (BSU_14850), SEDS family peptidoglycan glycosyltransferase
  - pycA (BSU_14860), pyruvate carboxylase
Operon yycC-yycB
  - yycC (BSU_40470), unknown
  - yycB (BSU_40480), unknown
Operon ywlF-ywlG
  - ywlF (BSU_36920), ribose-5-phosphate isomerase
  - ywlG (BSU_36910), unknown
- alsT (BSU_18120), putative glutamine transporter
Operon yycC-yycB-yycA
  - yycA (BSU_40490), unknown
Operon yuiA-yuiB
  - yuiA (BSU_32090), unknown
  - yuiB (BSU_32080), unknown
Operon ilvB-ilvH-ilvC-leuA-leuB-leuC-leuD
  - ilvB (BSU_28310), acetolactate synthase (large subunit)
  - ilvH (BSU_28300), acetolactate synthase (small subunit)
  - ilvC (BSU_28290), ketol-acid reductoisomerase (2-acetolactate, ketopantoate)
  - leuA (BSU_28280), 2-isopropylmalate synthase
  - leuB (BSU_28270), 3-isopropylmalate dehydrogenase
  - leuC (BSU_28260), 3-isopropylmalate dehydratase (large subunit)
  - leuD (BSU_28250), 3-isopropylmalate dehydratase (small subunit)
Operon hom-thrC-thrB
  - hom (BSU_32260), homoserine dehydrogenase (NADPH)
  - thrC (BSU_32250), threonine synthase
  - thrB (BSU_32240), homoserine kinase
Operon yoyD-yodF
  - yoyD (BSU_19579), unknown
  - yodF (BSU_19580), unknown
- yttA (BSU_30360), unknown
Operon gltA-gltB
  - gltA (BSU_18450), glutamate synthase (large subunit)
  - gltB (BSU_18440), glutamate synthase (small subunit)
